Reaction: Glyceric acid 1,3-biphosphate + 2'-Fluoro-5-methyl-beta-D-arabinofuranosyluracil-diphosphate = 2'-Fluoro-5-methyl-beta-D-arabinofuranosyluracil-triphosphate + (2R)-3-phosphoglycerate
Not balanced or not checked.
Compounds:
- Glyceric acid 1,3-biphosphate (MNXM1364465; chebi:89363), C3H8O10P2, charge 0, SMILES O=C(OP(=O)(O)O)C(O)COP(=O)(O)O
- 2'-Fluoro-5-methyl-beta-D-arabinofuranosyluracil-diphosphate (MNXM165575; sabiorkM:21218)
- 2'-Fluoro-5-methyl-beta-D-arabinofuranosyluracil-triphosphate (MNXM165576; sabiorkM:21219)
- (2R)-3-phosphoglycerate (MNXM727604; chebi:58272), C3H4O7P, charge -3, SMILES O=C([O-])[C@H](O)COP(=O)([O-])[O-]

The same reaction in each source database:
- SABIO-RK: Glycerate 1,3-bisphosphate + 2'-Fluoro-5-methyl-beta-D-arabinofuranosyluracil-diphosphate = Glycerate 3-phosphate + 2'-Fluoro-5-methyl-beta-D-arabinofuranosyluracil-triphosphate

Names: phosphoglycerate kinase
EC numbers: 2.7.2.3 (phosphoglycerate kinase)
Source identifiers: SABIO-RK 7165
MetaNetX MNXR144453
